EC 4.2.3, Acting on phosphates (SABIO-RK enzyme)
Class: Lyases > Carbon-oxygen lyases > Acting on phosphates

Reactions measured:
- trans,trans-Farnesyl diphosphate <-> Unknown + Diphosphate
- Geranyl diphosphate <-> Unknown + Diphosphate
- H2O + Phosphopeptide <-> Phosphate + Peptide
- H2O + P-Erk2 <-> Phosphate + Erk2
- trans,trans-Farnesyl diphosphate <-> Diphosphate + (-)-alpha-Cuprenene
- trans,trans-Farnesyl diphosphate <-> Diphosphate + (-)-Germacrene A
- H2O + Geranyl diphosphate <-> Diphosphate + 3,7-Dimethylocta-1,6-dien-3-ol
- Geranyl diphosphate <-> Diphosphate + beta-Ocimene
- Geranyl diphosphate <-> Diphosphate + Limonene
- cis,trans-Farnesyl diphosphate <-> Diphosphate + alpha-Acoradiene
- H2O + DHTGFL-pT-E-pY-VATR <-> Phosphate + DHTGFLTE-pY-VATR
- H2O + GTSFMM-pT-G-pY-VVTR <-> Phosphate + GTSFMMTG-pY-VVTR
- H2O + HTDDEM-pT-P-pY-VATR <-> Phosphate + HTDDEMTP-pY-VATR
- SpvC + DHTGFL-pT-E-pY-VATR <-> Enzyme-ligand complex
- Geranylgeranyl diphosphate <-> Unknown